# Radical SAM superfamily protein (A4G23_05123, UniProt A0A1D8G9W9)

Organism: not recorded

## Reactions catalysed
Neomycin C <=> Neomycin B